GMP + Pyrophosphate = Guanine + D-5-Phospho-ribosyl 1-diphosphate ( Purine nucleotides and Nucleosides metabolism )

Organism: Homo sapiens
Source: INOH (Pathway Commons 12) MI0036706

Steps:

1. Transference
Pyrophosphate + GMP <=> D-5-Phospho-ribosyl 1-diphosphate + Guanine
Location: cell
Enzyme or catalyst: APRT
Where:
  GMP = guanosine 5'-monophosphate
  D-5-Phospho-ribosyl 1-diphosphate = 5-O-phosphono-alpha-D-ribofuranosyl diphosphate
Follows, from another pathway: ATP + GMP = ADP + GDP ( Purine nucleotides and Nucleosides metabolism )

Members (1): APRT